MNXR203039: reaction in the MetaNetX namespace

Reaction: luteolin (MNXM1086) + S-adenosyl-L-methionine (MNXM1363767) = S-adenosyl-L-homocysteine (MNXM1102167) + H(+) (MNXM1) + diosmetin (MNXM51090)
Mass and charge balanced.
Compounds:
- luteolin (MNXM1086; chebi:57545), C15H9O6, charge -1, SMILES O=C1C=C(C2=CC(O)=C(O)C=C2)OC2=CC([O-])=CC(O)=C12
- S-adenosyl-L-methionine (MNXM1363767; chebi:59789), C15H23N6O5S, charge 1, SMILES C[S+](CC[C@H]([NH3+])C(=O)[O-])C[C@H]1O[C@@H](N2C=NC3=C2N=CN=C3N)[C@H](O)[C@@H]1O
- S-adenosyl-L-homocysteine (MNXM1102167; chebi:57856), C14H20N6O5S, charge 0, SMILES NC1=NC=NC2=C1N=CN2[C@@H]1O[C@H](CSCC[C@H]([NH3+])C(=O)[O-])[C@@H](O)[C@H]1O
- H(+) (MNXM1; mnx:PROTON), H, charge 1, SMILES [H+]
- diosmetin (MNXM51090; chebi:192749), C16H11O6, charge -1, SMILES COC1=CC=C(C2=CC(=O)C3=C(C=C([O-])C=C3O)O2)C=C1O

The same reaction in each source database:
- Rhea 79467: luteolin + S-adenosyl-L-methionine = diosmetin + S-adenosyl-L-homocysteine + H(+)
